MNXR121158: long-chain-acyl-CoA dehydrogenase

Reaction: (5Z)-tetradecenoyl-CoA (MNXM1101197) + an oxidized electron-transfer flavoprotein (MNXM53428) = a reduced electron-transfer flavoprotein (MNXM2229) + (2E,5Z)-tetradecadienoyl-CoA (MNXM741789)
Not balanced or not checked.
Compounds:
- (5Z)-tetradecenoyl-CoA (MNXM1101197; chebi:84650), C35H56N7O17P3S, charge -4, SMILES CCCCCCCC/C=C\CCCC(=O)SCCNC(=O)CCNC(=O)[C@H](O)C(C)(C)COP(=O)([O-])OP(=O)([O-])OC[C@H]1O[C@@H](N2C=NC3=C2N=CN=C3N)[C@H](O)[C@@H]1OP(=O)([O-])[O-]
- an oxidized electron-transfer flavoprotein (MNXM53428; metacycM:ETF-Oxidized), C13H10N4O2*, charge -1, SMILES [*]CN1C2=CC(C)=C(C)C=C2N=C2C(=O)[N-]C(=O)N=C21
- a reduced electron-transfer flavoprotein (MNXM2229; metacycM:ETF-Reduced), C13H13N4O2*, charge 0, SMILES [*]CN1C2=C(C=C(C)C(C)=C2)NC2=C1NC(=O)NC2=O
- (2E,5Z)-tetradecadienoyl-CoA (MNXM741789; chebi:87701), C35H54N7O17P3S, charge -4, SMILES CCCCCCCC/C=C\C/C=C/C(=O)SCCNC(=O)CCNC(=O)[C@H](O)C(C)(C)COP(=O)([O-])OP(=O)([O-])OC[C@H]1O[C@@H](N2C=NC3=C2N=CN=C3N)[C@H](O)[C@@H]1OP(=O)([O-])[O-]
EC numbers: 1.3.8.8 (long-chain-acyl-CoA dehydrogenase)

The same reaction in each source database:
- MetaCyc RXN-17783: (5Z)-tetradecenoyl-CoA + an oxidized electron-transfer flavoprotein + H+ => (2E,5Z)-tetradec-2,5-enoyl-CoA + a reduced electron-transfer flavoprotein
- ModelSEED rxn46461: H+ + ETF-Oxidized + (5Z)-tetradec-5-enoyl-CoA = 2-trans,5-cis-tetradecadienoyl-CoA + ETF-Reduced
